A pathway in Rattus norvegicus.

Interactions (the order is not curated; it follows the arrows of the diagram):
1. Il9r -- D
2. D -- D
3. D leads to Shc1
4. Irs2 leads to Grb2
5. Jak1 leads to Jak1
6. Jak1 leads to Irs1
7. Irs1 -- Irs2
8. Irs1 leads to Pik3r1
9. Jak3 leads to Jak3
10. Stat3 leads to Stat3 (dashed line)
11. Kat5 leads to Stat3
12. Il2rg leads to Jak3

Genes and proteins (24): Stat5b, Irs2, Socs3, Stat3, Map2k1, Jak1, Il2rg, Tyk2, Mapk3, Akt1, Stat1, Irs1, Pik3r1, Kat5, Il9r, Ptpn11, Il9, Stat5a, Grb2, Vcp, Map2k2, Shc1, Jak3, Mapk1

Pathway name: IL-9 signaling pathway
Organism: Rattus norvegicus. WikiPathways WP8.
This pathway was inferred from Homo sapiens pathway WP22(r20723)] with a 96% conversion rate.
Classified as: interleukin-9 signaling pathway

IL-9 is a multifunctional cytokine, belonging to a family of cytokines. IL-9 was initially reported as a T cell growth factor in mice. It is now known to target multiple cell types. It plays an important role in the expansion and recruitment of mast cells in response to intestinal nematode infection or during autoimmune encephalomyelitis. It is also known to act on various cell types known to be involved in asthma including T cells, B cells, mast cells, eosinophils, neutrophils, and epithelial cells.

Diagram labels: Accession Number: NetPath 20; Receptor; Ligand; Molecule in the pathway; Proteins in a complex interaction; CY->NU; (Protein-protein interaction); Reaction through unknown mechanisms/molecules; Autophosphorylation; Phosphorylation; Ubiquitination; Cytoplasm; Extracellular; Endosome; Endoplasmic reticulum; Golgi apparatus; Mitochondrion; Nucleus; Plasma membrane